(R,R)-butanediol degradation

Organisms with evidence: Saccharomyces cerevisiae
Source: MetaCyc

Identifier: PWY3O-246
Synonyms: (R; R)-butanediol degradation; (R; R)-butylene-glycol degradation
Pathway class: 2,3-Butanediol Degradation
Expected taxonomic range: Fungi; Bacteria

Steps:
1. (R,R)-2,3-butanediol + NAD+ <=> (R)-acetoin + NADH + H+ (EC 1.1.1.4; RR-BUTANEDIOL-DEHYDROGENASE-RXN)
   enzyme: (R,R)-butanediol dehydrogenase [Saccharomyces cerevisiae], encoded by BDH1 (YAL060W); cofactors: Zn2+
   enzyme: (R-acetoin forming)-(R,R)-2,3-butanediol dehydrogenase, gene not recorded (protein -(R,R)-2,3-butanediol dehydrogenase subunit)

Genes (1): BDH1
